RHEA:31407: all-trans-4,4'-diaponeurosporene + FAD + H(+) = all-trans-4,4'-diapolycopene + FADH2

Left side:
- all-trans-4,4'-diaponeurosporene [4,4'-diaponeurosporene]: CHEBI:62743; formula C30H42, charge 0; SMILES CC(C)=C/C=C/C(C)=C/C=C/C(C)=C/C=C/C=C(C)/C=C/C=C(\C)CCC=C(C)C
- FAD [FAD(3−)]: CHEBI:57692; formula C27H30N9O15P2, charge -3; SMILES Cc1cc2nc3c(=O)[n-]c(=O)nc-3n(C[C@H](O)[C@H](O)[C@H](O)COP(=O)([O-])OP(=O)([O-])OC[C@H]3O[C@@H](n4cnc5c(N)ncnc54)[C@H](O)[C@@H]3O)c2cc1C
- H(+) [hydron]: CHEBI:15378; formula H, charge 1; SMILES [H+]
Right side:
- all-trans-4,4'-diapolycopene [4,4'-diapolycopene]: CHEBI:62449; formula C30H40, charge 0; SMILES CC(C)=C/C=C/C(C)=C/C=C/C(C)=C/C=C/C=C(C)/C=C/C=C(C)/C=C/C=C(C)C
- FADH2 [FADH2(2−)]: CHEBI:58307; formula C27H33N9O15P2, charge -2; SMILES Cc1cc2c(cc1C)N(C[C@H](O)[C@H](O)[C@H](O)COP(=O)([O-])OP(=O)([O-])OC[C@H]1O[C@@H](n3cnc4c(N)ncnc43)[C@H](O)[C@@H]1O)c1[nH]c(=O)[nH]c(=O)c1N2
Reaction SMILES (left to right): CC(C)=C/C=C/C(C)=C/C=C/C(C)=C/C=C/C=C(C)/C=C/C=C(\C)CCC=C(C)C.CC1=CC2=C(C=C1C)N(C[C@H](O)[C@H](O)[C@H](O)COP(=O)([O-])OP(=O)([O-])OC[C@H]1O[C@@H](N3C=NC4=C3N=CN=C4N)[C@H](O)[C@@H]1O)C1=NC(=O)[N-]C(=O)C1=N2.[H+]>>CC(C)=C/C=C/C(C)=C/C=C/C(C)=C/C=C/C=C(C)/C=C/C=C(C)/C=C/C=C(C)C.CC1=CC2=C(C=C1C)N(C[C@H](O)[C@H](O)[C@H](O)COP(=O)([O-])OP(=O)([O-])OC[C@H]1O[C@@H](N3C=NC4=C3N=CN=C4N)[C@H](O)[C@@H]1O)C1=C(N2)C(=O)NC(=O)N1
Status: approved, chemically balanced.
Cross-references: MetaCyc RXN-12258; KEGG R09746
Comment: RHEA:31407 part of RHEA:31391

Literature: PMID:11566453, PMID:8002598
